Pathway: glycine biosynthesis
Organism: Staphylococcus aureus (strain Mu3 / ATCC 700698)

Class: Amino-acid biosynthesis

Sub-pathway: glycine from L-serine
Step 1 of 1: Serine hydroxymethyltransferase, gene glyA (SAHV_2097), UniProt A7X4V7, EC 2.1.2.1
  (6R)-5,10-methylene-5,6,7,8-tetrahydrofolate + glycine + H2O = (6S)-5,6,7,8-tetrahydrofolate + L-serine [RHEA:15481]
  Cofactors: pyridoxal 5'-phosphate
  Location: Cytoplasm
  Evidence for the pathway: by sequence model
